MNXR136685: R08145

Reaction: Farnesal = Farnesol
Not balanced or not checked.
Compounds:
- Farnesal (MNXM92311; seedM:cpd16289)
- Farnesol (MNXM92312; seedM:cpd01058)

The same reaction in each source database:
- ModelSEED rxn11531 (R08145): Farnesol = 2 H+ + Farnesal
